Possible Homo sapiens genes, matched automatically to the figure's text: IL1B, IL18, VEGFC

Caption: Mechanism of T-helper-17 (Th17) cell-mediated lymphangiogenesis. Th17 cell-secreted interleukin-17 (IL-17) induces lymphangiogenesis via a vascular endothelial growth factor (VEGF)-D/C–VEGFR-3 signaling pathway. In response to Th17-secreted IL-17, IL-17-receptor-expressing cells such as epithelial and stromal cells directly upregulate expression of VEGF-D; whereas VEGF-C expression is upregulated via IL-17-induced IL-1β-mediated pathway. Both VEGF-D and VEGF-C bind to VEGFR-3 on lymphatic endothelial cells and promote proliferation and tube formation by lymphatic endothelial cells.
Paper: Corneal Lymphatics: Role in Ocular Inflammation as Inducer and Responder of Adaptive Immunity. Sunil K. Chauhan, et al. J Clin Cell Immunol. 2014;5:1000256. PMC4287999, Figure 4
Pathway figure: Mechanism of T-helper-17 (Th17) cell-mediated lymphangiogenesis
